Left side:
- (9Z)-heptadecenoyl-CoA [(9Z)-heptadecenoyl-CoA(4−)]: CHEBI:74308; formula C38H62N7O17P3S, charge -4; SMILES CCCCCCC/C=C\CCCCCCCC(=O)SCCNC(=O)CCNC(=O)[C@H](O)C(C)(C)COP(=O)([O-])OP(=O)([O-])OC[C@H]1O[C@@H](n2cnc3c(N)ncnc32)[C@H](O)[C@@H]1OP(=O)([O-])[O-]
- O2 [dioxygen]: CHEBI:15379; formula O2, charge 0; SMILES O=O
- 2 x Fe(II)-[cytochrome b5]: GENERIC:10438; reactive part Fe(2+) (CHEBI:29033)
- 2 x H(+) [hydron]: CHEBI:15378; formula H, charge 1; SMILES [H+]
Right side:
- (9Z,12Z)-heptadecadienoyl-CoA [(9Z,12Z)-heptadecadienoyl-CoA(4−)]: CHEBI:78690; formula C38H60N7O17P3S, charge -4; SMILES CCCC/C=C\C/C=C\CCCCCCCC(=O)SCCNC(=O)CCNC(=O)[C@H](O)C(C)(C)COP(=O)([O-])OP(=O)([O-])OC[C@H]1O[C@@H](n2cnc3c(N)ncnc32)[C@H](O)[C@@H]1OP(=O)([O-])[O-]
- 2 x Fe(III)-[cytochrome b5]: GENERIC:10439; reactive part Fe(3+) (CHEBI:29034)
- 2 x H2O [water]: CHEBI:15377; formula H2O, charge 0; SMILES O
Reaction SMILES (left to right): CCCCCCC/C=C\CCCCCCCC(=O)SCCNC(=O)CCNC(=O)[C@H](O)C(C)(C)COP(=O)([O-])OP(=O)([O-])OC[C@H]1O[C@@H](N2C=NC3=C2N=CN=C3N)[C@H](O)[C@@H]1OP(=O)([O-])[O-].[Fe+2].[Fe+2].O=O.[H+].[H+]>>CCCC/C=C\C/C=C\CCCCCCCC(=O)SCCNC(=O)CCNC(=O)[C@H](O)C(C)(C)COP(=O)([O-])OP(=O)([O-])OC[C@H]1O[C@@H](N2C=NC3=C2N=CN=C3N)[C@H](O)[C@@H]1OP(=O)([O-])[O-].[Fe+3].[Fe+3].[H]O[H].[H]O[H]
Status: approved, chemically balanced.

Enzymes curated in Swiss-Prot (2 proteins, 2 organisms):
- Arabidopsis thaliana (Mouse-ear cress): FAD2, Delta(12)-fatty-acid desaturase (P46313; physiological direction left-to-right; experimental; PMID:22041902)
- Caenorhabditis elegans: fat-2, Delta(12) fatty acid desaturase fat-2 (G5EGA5; physiological direction left-to-right; experimental; PMID:22041902)

Literature: PMID:22041902

These participants make up RHEA:42196: (9Z)-heptadecenoyl-CoA + 2 Fe(II)-[cytochrome b5] + O2 + 2 H(+) = (9Z,12Z)-heptadecadienoyl-CoA + 2 Fe(III)-[cytochrome b5] + 2 H2O
